Ortholog: syncollin
KEGG ortholog K19935
Symbol: SYCN

Functional classification:
- KEGG Orthology (KO) > Brite Hierarchies > Protein families: genetic information processing > Membrane trafficking
- Membrane trafficking > Exocytosis > Calcium ion-dependent exocytosis > Others

Genes in model organisms:
- Homo sapiens (human): SYCN
- Mus musculus (house mouse): Sycn
- Rattus norvegicus (rat): Sycn

References:
- Edwardson JM et al. The secretory granule protein syncollin binds to syntaxin in a Ca2(+)-sensitive manner. Cell 90:325-33 (1997) PMID:9244306
